Macrophage Activation Syndrome and COVID 19: Impact of MAPK Driven Immune-Epigenetic Programming by SARS-Cov-2
Macrophage Activation Syndrome and COVID 19: Impact of MAPK Driven Immune-Epigenetic Programming by SARS-Cov-2. Roshan Kumar Roy, et al. Front Immunol. 2021;12:763313. PMC8519338, F1

Non-coding RNAs regulates macrophage plasticity during the pathogenesis of Covid 19 disease. 1. N/S/G spike proteins bind to ACE2 receptors on lung cells and determine the entry of the SARS-CoV-2 virus. 2. miRNA can be direct targets since they can regulate the expression of ACE2 in various organs. 3. Infection produces an copius amount of IL-6, which drives the fate of CD14 monocytes/macrophages towards M2 phenotype via MAPK signaling, which promotes viral replication. 4. In view of this virus eliminating inflammatory niche could be achievd by promting M1 phenotype in TLR depenedent MYD88/ERK/NF-Kb pathway. 5. This could be fosterd by application of MAPK inhibitors like simvastatin in conjuction of TLR antagonist which can help immune cells to curb SARS-CoV-2 in the host effectively.

Possible Homo sapiens genes, matched automatically to the figure's text: ACE2, CD14, TLR4, TLR3, MYD88, IL1B
